A KEGG ortholog group

Functional classification
  KEGG Orthology (KO) > Brite Hierarchies > Viral protein families > Viral proteins
  Viral proteins > dsDNA viruses > Poxviridae

The ortholog described above: Orthopoxvirus core protein D3
KEGG ortholog K25984
Symbol: D3R

References
  Niles EG et al. Nucleotide sequence and genetic map of the 16-kb vaccinia virus HindIII D fragment. Virology 153:96-112 (1986) PMID:3739227
  Szajner P et al. A complex of seven vaccinia virus proteins conserved in all chordopoxviruses is required for the association of membranes and viroplasm to form immature virions. Virology 330:447-59 (2004) doi:10.1016/j.virol.2004.10.008
